Reaction: ferruginol + [Reduced NADPH---hemoprotein reductase] + O2 = [Oxidized NADPH---hemoprotein reductase] + salviol + H2O
Not balanced or not checked.

The same reaction in each source database:
- KEGG: Ferruginol + [Reduced NADPH---hemoprotein reductase] + Oxygen <=> Salviol + [Oxidized NADPH---hemoprotein reductase] + H2O

Names: ferruginol,[reduced NADPH---hemoprotein reductase]:oxygen oxidoreductase (salviol forming); salviol synthase
EC numbers: 1.14.14.62 (salviol synthase)
Source identifiers: KEGG R11974
MetaNetX MNXR163570
